Organism: Escherichia coli (strain K12)

Member: Glycogen synthase, gene glgA (b3429), UniProt P0A6U8, EC 2.4.1.21
  [(1->4)-alpha-D-glucosyl](n) + ADP-alpha-D-glucose = [(1->4)-alpha-D-glucosyl](n+1) + ADP + H(+) [RHEA:18189]
  Function: Synthesizes alpha-1,4-glucan chains using ADP-glucose.
Member: 1,4-alpha-glucan branching enzyme GlgB, gene glgB (b3432), UniProt P07762, EC 2.4.1.18
  Transfers a segment of a (1->4)-alpha-D-glucan chain to a primary hydroxy group in a similar glucan chain.
  Function: Catalyzes the formation of the alpha-1,6-glucosidic linkages in glycogen by scission of a 1,4-alpha-linked oligosaccharide from growing alpha-1,4-glucan chains and the subsequent attachment of the oligosaccharide to the alpha-1,6 position.
Member: Glucose-1-phosphate adenylyltransferase, gene glgC (b3430), UniProt P0A6V1, EC 2.7.7.27
  alpha-D-glucose 1-phosphate + ATP + H(+) = ADP-alpha-D-glucose + diphosphate [RHEA:12120] PMID:1648099
  Regulation: Allosterically activated by fructose-1,6-bisphosphate (F16BP), hexanediol 1,6-bisphosphate, NADPH and pyridoxal phosphate. Inhibited by AMP and by high concentrations of MgCl(2).
  Function: Involved in the biosynthesis of ADP-glucose, a building block required for the elongation reactions to produce glycogen. Catalyzes the reaction between ATP and alpha-D-glucose 1-phosphate (G1P) to produce pyrophosphate and ADP-Glc.
  Evidence for the pathway: curator inference

Pathway: glycogen biosynthesis (glycan biosynthesis) in Escherichia coli (strain K12).
